Pathway: protoheme biosynthesis
Organism: Brucella ovis (strain ATCC 25840 / 63/290 / NCTC 10512)

Class: Porphyrin-containing compound metabolism

Sub-pathway: protoheme from protoporphyrin-IX
Step 1 of 1: Ferrochelatase, gene hemH (BOV_A0071), UniProt A5VTJ7, EC 4.98.1.1
  heme b + 2 H(+) = protoporphyrin IX + Fe(2+) [RHEA:22584]
  Location: Cytoplasm
  Function: Catalyzes the ferrous insertion into protoporphyrin IX.
  Evidence for the pathway: by sequence model
